Curated chemical-gene interactions, Comparative Toxicogenomics Database
Organism: Homo sapiens

Interactions in context:
- the compound inhibits the reaction [cupric chloride results in decreased activity of ACHE protein] (PMID 32745495)
- [the compound co-treated with asiatic acid] inhibits the reaction [Glucose results in increased expression of BAX mRNA] (PMID 30802477)
- the compound inhibits the reaction [Glucose results in increased expression of BAX mRNA] (PMID 30802477)
- asiatic acid promotes the reaction [the compound inhibits the reaction [Glucose results in decreased expression of BCL2 mRNA]] (PMID 30802477)
- the compound inhibits the reaction [Glucose results in decreased expression of BCL2 mRNA] (PMID 30802477)
- the compound promotes the reaction [asiatic acid inhibits the reaction [Glucose results in decreased expression of BCL2 mRNA]] (PMID 30802477)
- [the compound co-treated with asiatic acid] inhibits the reaction [Glucose results in increased activity of CASP3 protein] (PMID 30802477)
- the compound inhibits the reaction [Glucose results in increased activity of CASP3 protein] (PMID 30802477)
- the compound inhibits the reaction [cupric chloride results in decreased activity of CAT protein] (PMID 32745495)
- the compound inhibits the reaction [cupric chloride results in decreased activity of G6PD protein] (PMID 32745495)
- the compound inhibits the reaction [cupric chloride results in decreased activity of GSR protein] (PMID 32745495)
- the compound inhibits the reaction [[Lipopolysaccharides co-treated with IFNG protein] results in increased expression of PARP1 protein] (PMID 23011206)
- [the compound co-treated with asiatic acid] inhibits the reaction [Glucose results in increased secretion of IL1B protein] (PMID 30802477)
- the compound inhibits the reaction [Glucose results in increased secretion of IL1B protein] (PMID 30802477)
- [the compound co-treated with asiatic acid] inhibits the reaction [Glucose results in increased secretion of IL6 protein] (PMID 30802477)
- the compound inhibits the reaction [Glucose results in increased secretion of IL6 protein] (PMID 30802477)
- the compound inhibits the reaction [cupric chloride results in decreased activity of SOD1 protein] (PMID 32745495)
- asiatic acid promotes the reaction [the compound inhibits the reaction [Glucose results in increased secretion of TNF protein]] (PMID 30802477)
- the compound inhibits the reaction [Glucose results in increased secretion of TNF protein] (PMID 30802477)
- the compound promotes the reaction [asiatic acid inhibits the reaction [Glucose results in increased secretion of TNF protein]] (PMID 30802477)

Effects on cell and tissue processes:
- the compound inhibits the reaction [[cupric chloride results in increased negative regulation of phosphatase activity] which results in decreased acid phosphatase activity], in Erythrocytes (PMID 32745495)
- the compound inhibits the reaction [[cupric chloride results in increased positive regulation of hydrolase activity] which results in increased AMP deaminase activity], in Erythrocytes (PMID 32745495)
- [[Air Pollutants results in increased abundance of [Particulate Matter co-treated with Nitrogen Dioxide]] which affects beta-alanine metabolic process] which affects the abundance of the compound, in Serum (PMID 35091019)
- the compound inhibits the reaction [cupric chloride results in decreased cell redox homeostasis], in Erythrocytes (PMID 32745495)
- the compound inhibits the reaction [[cupric chloride results in decreased cell redox homeostasis] which results in decreased abundance of Sulfhydryl Compounds], in Erythrocytes (PMID 32745495)
- the compound inhibits the reaction [[cupric chloride results in decreased cell redox homeostasis] which results in decreased electron transport chain], in Erythrocytes, Cell Membrane (PMID 32745495)
- the compound inhibits the reaction [[cupric chloride results in decreased cell redox homeostasis] which results in decreased reduction of Copper], in Erythrocytes (PMID 32745495)
- the compound inhibits the reaction [[cupric chloride results in decreased cell redox homeostasis] which results in decreased reduction of Ferric Compounds], in Erythrocytes (PMID 32745495)
- the compound inhibits the reaction [[Lipopolysaccharides co-treated with IFNG protein] results in increased cellular nitrogen compound metabolic process], in Microglia, Cell Line, Tumor (PMID 23011206)
- the compound inhibits the reaction [[[Lipopolysaccharides co-treated with IFNG protein] results in increased cellular nitrogen compound metabolic process] which results in increased abundance of Nitrites], in Microglia, Cell Line, Tumor (PMID 23011206)
- asiatic acid promotes the reaction [the compound inhibits the reaction [Glucose results in increased cellular response to DNA damage stimulus]], in Human Umbilical Vein Endothelial Cells, Mitochondrial Membranes (PMID 30802477)
- the compound inhibits the reaction [cupric chloride results in increased cellular response to DNA damage stimulus], in Lymphocytes (PMID 32745495)
- the compound inhibits the reaction [Glucose results in increased cellular response to DNA damage stimulus], in Human Umbilical Vein Endothelial Cells, Mitochondrial Membranes (PMID 30802477)
- the compound promotes the reaction [asiatic acid inhibits the reaction [Glucose results in increased cellular response to DNA damage stimulus]], in Human Umbilical Vein Endothelial Cells, Mitochondrial Membranes (PMID 30802477)
- the compound inhibits the reaction [[cupric chloride results in increased negative regulation of NAD(P)H oxidase activity] which results in decreased cytochrome-b5 reductase activity, acting on NADH], in Erythrocytes (PMID 32745495)
- the compound inhibits the reaction [[cupric chloride results in increased negative regulation of oxidoreductase activity] which results in decreased D-lactate dehydrogenase activity], in Erythrocytes (PMID 32745495)
- the compound inhibits the reaction [cupric chloride results in increased glutathione metabolic process], in Erythrocytes (PMID 32745495)
- the compound inhibits the reaction [[cupric chloride results in increased glutathione metabolic process] which results in decreased abundance of Glutathione], in Erythrocytes (PMID 32745495)
- the compound inhibits the reaction [[cupric chloride results in increased glutathione metabolic process] which results in increased abundance of Glutathione Disulfide], in Erythrocytes (PMID 32745495)
- the compound inhibits the reaction [cupric chloride results in increased hemoglobin metabolic process], in Erythrocytes (PMID 32745495)
- the compound inhibits the reaction [[cupric chloride results in increased hemoglobin metabolic process] which results in increased oxidation of Heme], in Erythrocytes (PMID 32745495)
- the compound inhibits the reaction [cupric chloride results in increased lipid oxidation], in Erythrocytes (PMID 32745495)
- the compound inhibits the reaction [[cupric chloride results in increased lipid oxidation] which results in increased abundance of Lipid Peroxides], in Erythrocytes (PMID 32745495)
- the compound inhibits the reaction [[cupric chloride results in increased lipid oxidation] which results in increased abundance of Thiobarbituric Acid Reactive Substances], in Erythrocytes (PMID 32745495)
- the compound inhibits the reaction [[cupric chloride results in increased negative regulation of oxidoreductase activity] which results in decreased monodehydroascorbate reductase (NADH) activity], in Erythrocytes (PMID 32745495)
- the compound inhibits the reaction [[Lipopolysaccharides co-treated with IFNG protein] results in increased negative regulation of cell population proliferation], in Microglia, Cell Line, Tumor (PMID 23011206)
- the compound inhibits the reaction [cupric chloride results in increased negative regulation of glutathione peroxidase activity], in Erythrocytes (PMID 32745495)
- the compound inhibits the reaction [cupric chloride results in increased negative regulation of hexokinase activity], in Erythrocytes (PMID 32745495)
- the compound inhibits the reaction [cupric chloride results in increased negative regulation of NAD(P)H oxidase activity], in Erythrocytes (PMID 32745495)
- the compound inhibits the reaction [cupric chloride results in increased negative regulation of oxidoreductase activity], in Erythrocytes (PMID 32745495)
- the compound inhibits the reaction [[cupric chloride results in increased negative regulation of oxidoreductase activity] which results in decreased thioredoxin-disulfide reductase activity], in Erythrocytes (PMID 32745495)
- the compound inhibits the reaction [cupric chloride results in increased negative regulation of phosphatase activity], in Erythrocytes (PMID 32745495)
- the compound inhibits the reaction [cupric chloride results in increased negative regulation of P-type sodium:potassium-exchanging transporter activity], in Erythrocytes (PMID 32745495)
- the compound inhibits the reaction [[Lipopolysaccharides co-treated with IFNG protein] results in increased positive regulation of cytolysis], in Microglia, Cell Line, Tumor (PMID 23011206)
- the compound inhibits the reaction [cupric chloride results in increased positive regulation of hydrolase activity], in Erythrocytes (PMID 32745495)
- the compound inhibits the reaction [cupric chloride results in increased positive regulation of reactive oxygen species biosynthetic process], in Erythrocytes (PMID 32745495)
- the compound inhibits the reaction [[cupric chloride results in increased positive regulation of reactive oxygen species biosynthetic process] which results in increased abundance of Hydrogen Peroxide], in Erythrocytes (PMID 32745495)
- the compound inhibits the reaction [[cupric chloride results in increased positive regulation of reactive oxygen species biosynthetic process] which results in increased abundance of Superoxides], in Erythrocytes (PMID 32745495)
- the compound inhibits the reaction [cupric chloride results in increased protein oxidation], in Erythrocytes (PMID 32745495)
- the compound inhibits the reaction [[cupric chloride results in increased protein oxidation] which results in decreased abundance of Amines], in Erythrocytes (PMID 32745495)
- the compound inhibits the reaction [cupric chloride results in increased reactive nitrogen species metabolic process], in Erythrocytes (PMID 32745495)
- the compound inhibits the reaction [[cupric chloride results in increased reactive nitrogen species metabolic process] which results in increased abundance of Nitric Oxide], in Erythrocytes (PMID 32745495)
- the compound inhibits the reaction [[cupric chloride results in increased reactive nitrogen species metabolic process] which results in increased abundance of Peroxynitrous Acid], in Erythrocytes (PMID 32745495)
- asiatic acid promotes the reaction [the compound inhibits the reaction [Glucose results in increased reactive oxygen species biosynthetic process]], in Human Umbilical Vein Endothelial Cells (PMID 30802477)
- the compound inhibits the reaction [Glucose results in increased reactive oxygen species biosynthetic process], in Human Umbilical Vein Endothelial Cells (PMID 30802477)
- the compound promotes the reaction [asiatic acid inhibits the reaction [Glucose results in increased reactive oxygen species biosynthetic process]], in Human Umbilical Vein Endothelial Cells (PMID 30802477)
- the compound inhibits the reaction [cupric chloride results in decreased regulation of cell shape], in Erythrocytes (PMID 32745495)
- [Zoledronic Acid affects regulation of cellular metabolic process] which results in decreased abundance of the compound, in Kidney Tubules, Proximal, Epithelial Cells, Cell Line (PMID 28871336)
- [the compound co-treated with asiatic acid] inhibits the reaction [Glucose affects regulation of mitochondrial membrane potential], in Human Umbilical Vein Endothelial Cells, Mitochondrial Membranes (PMID 30802477)
- the compound inhibits the reaction [Glucose affects regulation of mitochondrial membrane potential], in Human Umbilical Vein Endothelial Cells, Mitochondrial Membranes (PMID 30802477)

Compound: Carnosine (MeSH D002336)
